# oxyR regulon

Organism: Escherichia coli K-12 MG1655
Source: CoryneRegNet 7

Activated targets (17):
Operon starting at b0605
  - ahpC (b0605), alkyl hydroperoxide reductase, AhpC component: site AAAAGGCATAACCTATC and ATAGGTAAGAGCTTAGA and GATAAGTTTTACCTTAC and AATGCGTTTCCATTATC, experimental (RegulonDB)
  - ahpF (b0606), alkyl hydroperoxide reductase, AhpF component: experimental (RegulonDB)
Operon starting at b1684
  - sufC (b1682), Fe-S cluster scaffold complex subunit SufC: experimental (RegulonDB)
  - sufE (b1679), sulfur carrier protein SufE: experimental (RegulonDB)
  - sufA (b1684), iron-sulfur cluster insertion protein SufA: site GATAGGTAAAAAAGTGC and TATTGAAAATGACTATT, experimental (RegulonDB)
  - sufS (b1680), L-cysteine desulfurase: experimental (RegulonDB)
  - sufB (b1683), Fe-S cluster scaffold complex subunit SufB: experimental (RegulonDB)
  - sufD (b1681), Fe-S cluster scaffold complex subunit SufD: experimental (RegulonDB)
- hemH (b0475), ferrochelatase: site TTCTGATTTGACCTCTC and AATTAGTTCTTCTTCCT, experimental (RegulonDB)
- dps (b0812), DNA protection during starvation protein: site TTCTGGCTGTTCCTATC and AATAGTGGTAACAAGCG, experimental (RegulonDB)
- grxA (b0849), reduced glutaredoxin 1: site AACAGGTTAAACCTACT and TATAGCTTTTAGCAATT, experimental (RegulonDB)
- gor (b3500), glutathione reductase (NADPH): experimental (RegulonDB)
- dsbG (b0604), protein sulfenic acid reductase and chaperone DsbG: site GTAAGGTAAAACTTATC and GATAATGGAAACGCATT, experimental (RegulonDB)
- ccp (b3518), cytochrome c peroxidase: site CATGAATATAAACTATC and GATAGCCTGTGCCTATT, experimental (RegulonDB)
- trxC (b2582), thioredoxin 2: site CGACTATCATACCTATT and AAACAGATTGTTGTCTG, experimental (RegulonDB)
- katG (b3942), catalase/hydroperoxidase HPI: site GTAAGATCTCAACTATC and CGTGGATTAATTCAATT, experimental (RegulonDB)
- mntH (b2392), Mn(2(+)):H(+) symporter: site AATGGATTGTGGTGATT and GATAGACCAGGATTATG, experimental (RegulonDB)

Repressed targets (10):
- oxyR (b3961), DNA-binding transcriptional dual regulator OxyR: site GATAGTTCATGGCGATA and AATAGCAATGAACGATT, experimental (RegulonDB)
Operon starting at b0850
  - ybjN (b0853), protein YbjN: experimental (RegulonDB)
  - rimK (b0852), ribosomal protein S6 modification protein: experimental (RegulonDB)
  - ybjC (b0850), DUF1418 domain-containing protein YbjC: site AGTAGGTTTAACCTGTT and AATTGCTAAAAGCTATA, experimental (RegulonDB)
  - nfsA (b0851), NADPH-dependent nitro/quinone reductase NfsA: experimental (RegulonDB)
- gntP (b4321), fructuronate transporter: site GATGTGGTTAACCAATT and ATTCGGGTTGACATGTC, experimental (RegulonDB)
- fhuF (b4367), ferric-siderophore reductase FhuF: site GATAATGATTGCTAATC and GATAGGTTTACCCGATA and TATTGGTTATCATTATC and AAGAGATGAAATCATGT, experimental (RegulonDB)
Operon starting at b4322
  - uxuA (b4322), D-mannonate dehydratase: site AATTGGTTAACCACATC and GACATGTCAACCCGAAT, experimental (RegulonDB)
  - uxuB (b4323), D-mannonate oxidoreductase: experimental (RegulonDB)
Operon starting at b1204
  - ychF (b1203), redox-responsive ATPase YchF: site AACCTGTTATTGCTAAC and GCAGAAATGGAAATAAC, experimental (RegulonDB)

Regulator gene: b3961, DNA-binding transcriptional dual regulator OxyR
